valyl-histidyl-threonyl-aspartamide
Rattus norvegicus, Comparative Toxicogenomics Database, MeSH C543186

Interactions in context:
- [valyl-histidyl-threonyl-aspartamide binds to Zinc] results in increased activity of [INS1 protein binds to INS1 protein binds to INS1 protein binds to INS1 protein binds to INS1 protein binds to INS1 protein] (PMID 19463741)
- [[valyl-histidyl-threonyl-aspartamide binds to Zinc] results in increased activity of [INS1 protein binds to INS1 protein binds to INS1 protein binds to INS1 protein binds to INS1 protein binds to INS1 protein]] which results in decreased abundance of C-Peptide (PMID 19463741)
- [[valyl-histidyl-threonyl-aspartamide binds to Zinc] results in increased activity of [INS1 protein binds to INS1 protein binds to INS1 protein binds to INS1 protein binds to INS1 protein binds to INS1 protein]] which results in decreased abundance of Glucose (PMID 19463741)
